Relations of Homo sapiens ABHD4 in Comparative Toxicogenomics Database, through Pathway Commons
Gene-to-gene relations here were derived automatically, often by joining two papers through a shared chemical. They need not mean that one gene acts on the other.

ABHD4 has its expression controlled by PPARA [PMID 19710929].
ABHD4 is affected by 17beta-estradiol [PMID 31614463]; Copper [PMID 20971185]; Dasatinib [PMID 20579391]; Delta(9)-tetrahydrocannabinol [PMID 29691375]; Lactic Acid [PMID 30851411]; S-(1,2-dichlorovinyl)-L-cysteine [PMID 35811015]; Silver [PMID 26014281, 27131904]; Vitamin E [PMID 19244175]; acrylamide [PMID 32763439]; aristolochic acid A [PMID 33212167]; azathioprine [PMID 22623647]; benzo[a]pyrene [PMID 15034205, 19770486, 20106945, 21632981, 21715664, 22316170 and 2 more]; bisphenol A [PMID 21786754, 25181051, 27014939, 29275510, 29689525, 30903817 and 3 more]; cadmium dichloride [PMID 20883709, 25596134]; chloroacetaldehyde [PMID 25596134]; cidofovir anhydrous [PMID 25596134]; cisplatin [PMID 24280081, 25270620, 25596134, 27392435]; clodronic acid [PMID 25596134]; clothianidin [PMID 31626844]; cobalt dichloride [PMID 19320972, 24386269, 24612858]; copper(II) chloride [PMID 17211630]; copper(II) sulfate [PMID 19549813]; cyclosporin A [PMID 20106945, 25562108, 25596134]; dioxygen [PMID 25596134]; ethyl methanesulfonate [PMID 23649840].
ABHD4 is affected by formaldehyde [PMID 23649840]; ibuprofen [PMID 25596134]; ifosfamide [PMID 25596134]; lipopolysaccharide [PMID 35811015]; methyl methanesulfonate [PMID 23649840]; pirinixic acid [PMID 19710929]; potassium chromate [PMID 22714537]; quercetin [PMID 21632981]; silicon dioxide [PMID 25351596]; sodium arsenite [PMID 34032870]; sulforaphane [PMID 26833863, 31838189]; urethane [PMID 28818685].